pyrimidine ribonucleosides salvage II

Organisms with evidence: Arabidopsis thaliana
Source: PlantCyc 17.0

Identifier: PWY-6556
Pathway class: Pyrimidine Ribonucleoside Degradation; Pyrimidine Nucleotide Salvage
Part of: superpathway of pyrimidine ribonucleosides salvage
Linked pathways: uracil -> uracil degradation I (reductive)
Expected taxonomic range: Viridiplantae
References: PMID 16669783, 19293370

Summary:
In plants, the pyrimidine nucleoside cytidine is first deaminated by cytidine deaminase to uridine [PMID 10024464, 10469156]. Uridine, also a pyrimidine nucleoside, is hydrolyzed by uridine nucleosidase to free the pyrimidine base uracil by removal of the sugar ribose group [PMID 19293370]. Both uracil and uridine can be scavenged to pyrimidine nucleotide via a salvage pathway. Alternatively, uracil can be further degraded to beta-alanine by releasing NH3 and CO2 in a three step reductive pathway (uracil degradation II (reductive)). Beta-alanine is a precursor of pentothenate and coenzyme A. In contrast, in E. coli and mammals, uridine is converted by uridine phosphorylase to the free uracil base and a phosphorylated ribose (pyrimidine ribonucleosides degradation I).

Steps:
1. H+ + H2O + cytidine => uridine + ammonium (EC 3.5.4.5; CYTIDEAM2-RXN)
   enzyme: cytidine deaminase [Arabidopsis thaliana], encoded by AT2G19570
   enzyme: cytidine deaminase [Arabidopsis thaliana], encoded by AT2G19570; evidence: PMID 10024464, 10469156. Note: The Arabidopsis cytidine deaminase (CDA) is a homodimer, containing one zinc atom per subunit. It is a typical cytidine deaminase. The heterologously expressed protein was shown to deaminate cytidine and deoxycytidine, and was competitively inhibited by cytosine-containing compounds. The Arabidopsis enzyme shows higher sequence similarity to the E. coli enzyme than to the other known CDAs of eukaryotes. Unlike the mammalian CDAs, the Arabidopsis enzyme was shown not capable of binding RNAs. It did not show any RNA editing activities (C to U editing) in vitro.
2. uridine + H2O => D-ribofuranose + uracil (EC 3.2.2.3; URIDINE-NUCLEOSIDASE-RXN)
   enzyme: uridine nucleosidase [Arabidopsis thaliana], encoded by URH1 (AT2G36310); evidence: PMID 21235647, 19293370. Note: Uridine ribohydrolase, a critical enzyme for uridine degradation, has only been recently cloned from Arabidopsis An in vitro assay with the recombinant protein revealed that uridine is the preferred substrate CITS: [19293370]|.. xanthosine was also somewhat favored with a maximal catalytic activity only about 6-fold lower than for uridine. Inosine was hydrolyzed at a much lower rate, and adenosine was even less effective as a substrate. NSH1/URH1 can also act on methyluridine. Cytidine was not metabolized as a substrate. Arabidopsis NSH1 over-expression mutants have an increased capability to degrade imported uridine. miRNA- repressed mutants had decreased ability to degrade uridine.
   enzyme: uridine ribohydrolase [Arabidopsis thaliana], encoded by URH1 (AT2G36310); evidence: PMID 21235647, 19293370. Note: Uridine ribohydrolase, a critical enzyme for uridine degradation, has only been recently cloned from Arabidopsis An in vitro assay with the recombinant protein revealed that uridine is the preferred substrate CITS: [19293370]|.. xanthosine was also somewhat favored with a maximal catalytic activity only about 6-fold lower than for uridine. Inosine was hydrolyzed at a much lower rate, and adenosine was even less effective as a substrate. NSH1/URH1 can also act on methyluridine. Cytidine was not metabolized as a substrate. Arabidopsis NSH1 over-expression mutants have an increased capability to degrade imported uridine. miRNA- repressed mutants had decreased ability to degrade uridine.

Genes (2): AT2G19570, URH1
